Organism: Mus musculus
Source: PhosphoSitePlus regulatory sites

Modified sites with a known effect (2):
- Y87 phosphorylation: IEQIGLLyQEYRDKS | process: cytoskeletal reorganization | note: disperse of AChR clusters | PMID 20152127
- Y177 phosphorylation: IEQIGLLyQEYRDKS | function: activity, induced | process: cell motility, altered; cytoskeletal reorganization | PMID 15848799

Protein: Ngef (neuronal guanine nucleotide exchange factor)
Protein type: GEF; GEF, Rac/Rho
UniProt: Q8CHT1-2
